Category: M28 metallopeptidases
Organism: Homo sapiens
Source: HGNC, mainclass

Members (11):
- ERMP1, FOLH1, FOLH1B, NAALAD2, NAALADL1, NAALADL2, NCLN, QPCT, QPCTL, TFR2, TFRC